A compound

Properties
Formula: C6H15N
Exact mass: 101.1204
Mol weight: 101.19

This compound is Triethylamine.
KEGG compound C14691
Also called: N,N-Diethylethanamine

Cross-references
CAS: 121-44-8
PubChem: 17395690
PDB-CCD: TEA[PDBj]
NIKKAJI: J2.485F
